Text mining of the figure suggests these Homo sapiens genes: CFI, C8A, C4BPA, CPB2, TTN, MYC, CD28, CD3G, CD2, TCAP, IL2RB, CD4, PLTP, CFP

Paper: PMC8469138
Pathway figure: Molecular Biology Networks and Key Gene Regulators for Inflammatory Biomarkers Shared by Breast Cancer Development: Multi-Omics Systems Analysis
